N-Acetylanthranilate + L-Aspartate <=> Peganine
KEGG reaction R08478

## Equation
N-Acetylanthranilate + L-Aspartate <=> Peganine

## Compounds
* L-Aspartate (C00049, C4H7NO4)
* N-Acetylanthranilate (C06332, C9H9NO3)
* Peganine (C10733, C11H12N2O)

## Substrate-product pairs
* L-Aspartate / Peganine (RC02151)
* N-Acetylanthranilate / Peganine (RC02217)

## Pathways
* Biosynthesis of various alkaloids (map00996)

## Comment
* multi-step reaction
* incomplete reaction
